Candidate Mus musculus genes, from OCR of the figure and alias matching: gs, Gs, Hdac4

Caption: Mechanisms of miR-145-mediated cardioprotective effects against MI. miR-145 promotes the expression of β2AR via activation of Akt/CREB cascades and enhances β2AR-Gi activity, which in turn restricts β1/2AR-Gssignaling and leads to reduced response to β-adrenergic stimuli. Furthermore, MI-induced hyperactivation of CaMKII promote RyR2-mediated Ca2+ release and result in activation of NCX1, which finally leads to delayed depolarization. At the meantime, CaMKII suppressed SERCA2a and Cav1.2 expression via HDAC4 and NF-κB (p65) pathway respectively, thus impair Ca2+ re-uptake, excitation-contraction coupling and cardiac performance. However, miR-145-mediated inhibition on CaMKII expression partially reversed the related disadvantages.
Paper: Over-expression of microRNA-145 drives alterations in β-adrenergic signaling and attenuates cardiac remodeling in heart failure post myocardial infarction. Zhebo Liu, et al. Aging (Albany NY). 2020 Jun 30;12(12):11603-11622. PMC7343449, F9
Pathway figure: MiR-145-mediated cardioprotective effects against MI
